# UBE2B
Organism: Homo sapiens
Identifier: P63146
Protein name: Ubiquitin-conjugating enzyme E2 B

Regulation collected from pathway and interaction resources:
1. CTNNB1 (Catenin beta-1) acts on UBE2B [ACSN, BioGRID, HINT; PMID 11274345, 11929833, 15576399, 15768032, 15806138, 16007074, 16039586, 16169192, 16510874, 17050667, 17143292, 17291450, 17439715, 18347071, 18627596, 19619488, 19623618, 20006983, 20122174, 20530697, 20920541, 21285352, 21767405, 22290435, 22705350, 22761862, 23306204, 23343194, 8545107, 18339854]
2. CHEK1 (Serine/threonine-protein kinase Chk1) activates UBE2B [SPIKE; PMID 19158510, 20068082]
3. CLSPN (Claspin) activates UBE2B [SPIKE; PMID 18451105]
4. RPS27A+UBA1 complex activates UBE2B [SIGNOR; PMID 34199813]
5. RPS27A+UBA6 complex activates UBE2B [SIGNOR; PMID 34199813]
6. UBA1+UBA52 complex activates UBE2B [SIGNOR; PMID 34199813]
7. UBA1+UBB complex activates UBE2B [SIGNOR; PMID 34199813]
8. UBA1+UBC complex activates UBE2B [SIGNOR; PMID 34199813]
9. UBA52+UBA6 complex activates UBE2B [SIGNOR; PMID 34199813]
10. UBA6+UBB complex activates UBE2B [SIGNOR; PMID 34199813]
11. UBA6+UBC complex activates UBE2B [SIGNOR; PMID 34199813]
12. Signalling regulators without a cited paper, each activates UBE2B: PRKCD [Wang]
13. AR (Androgen receptor) induces transcription of UBE2B [ExTRI, NTNU.Curated; PMID 23863405]
14. CTNNB1 (Catenin beta-1) induces transcription of UBE2B [TFactS; PMID 17050667]
15. Binding partners, no direction known: CRMP1 [HPRD, SPIKE; PMID 16169070]; H2AC20 [BioGRID, HINT; PMID 23339190, 20080676]; MED31 [HPRD, SPIKE; PMID 16169070]; RAD18 [BioGRID, DIP, HINT, HPRD, IntAct, Lit-BM-17, SPIKE; PMID 21422291, 10884424, 10908344, 17720710, 18245774, 18316726, 20064529, 20675655, 21549715, 24958773, 27569044, 31873223, 33508099, 33961781, 35355521, 19549727, 15359278, 21858012, 25582440, 20971043]; UBC [DIP, HINT, Lit-BM-17, SPIKE; PMID 21422291, 10388568, 12524449, 21965653, 17550899, 25582440]; UBR1 [DIP, HINT, HPRD, Lit-BM-17, SPIKE; PMID 21422291, 35355521, 16169070, 25582440]; UBR2 [BioGRID, HPRD; PMID 14585983]; UBR3 [Lit-BM-17, SPIKE; PMID 19549727, 21816346, 25582440]; UBR4 [Lit-BM-17, SPIKE; PMID 19549727, 25582440]; UNC119 [HPRD, SPIKE; PMID 16169070]

Intercellular roles and location: intracellular, plasma membrane